Organism: Homo sapiens

Regulation collected from pathway and interaction resources:
1. Binding partners, no direction known: PCNA [ELM, HINT; PMID 27084448, 22681887, 22894931, 22987070, 23042605]; VCP [ELM, HINT; PMID 23042605, 35469923]

Intercellular roles and location: intracellular

Target: SPRTN
Identifier: Q9H040
Protein name: DNA-dependent metalloprotease SPRTN